Reaction: 1-tetradecanoyl-sn-glycerol 3-phosphate (MNXM1371573) + 3 H(+) (MNXM1) + tetradecanoate (MNXM314) = dimyristoyl phosphatidic acid (MNXM737414) + H2O (WATER)
Mass and charge balanced.
Compounds:
- 1-tetradecanoyl-sn-glycerol 3-phosphate (MNXM1371573; chebi:72683), C17H33O7P, charge -2, SMILES CCCCCCCCCCCCCC(=O)OC[C@@H](O)COP(=O)([O-])[O-]
- H(+) (MNXM1; mnx:PROTON), H, charge 1, SMILES [H+]
- tetradecanoate (MNXM314; chebi:30807), C14H27O2, charge -1, SMILES CCCCCCCCCCCCCC(=O)[O-]
- dimyristoyl phosphatidic acid (MNXM737414; chebi:62085), C31H61O8P, charge 0, SMILES CCCCCCCCCCCCCC(=O)OCC(COP(=O)(O)O)OC(=O)CCCCCCCCCCCCC
- H2O (WATER; mnx:WATER), H2O, charge 0, SMILES [H]O[H]

The same reaction in each source database:
- BiGG: 1-tetradecanoyl-sn-glycerol 3-phosphate + H+ + Tetradecanoate (n-C14:0) = H2O H2O + 1,2-ditetradecanoyl-sn-glycerol 3-phosphate
- VMH: Water + 1,2-ditetradecanoyl-sn-glycerol 3-phosphate => h + tetradecanoate (n-C14:0) + 1-tetradecanoyl-sn-glycerol 3-phosphate

Names: Phospholipase A2 (phosphatidate, n-C14:0) (periplasm); phospholipase A2
EC numbers: 3.1.1.4 (phospholipase A2)
Source identifiers: BiGG PLIPA2A140pp, VMH PLIPA2A140
MetaNetX MNXR102990
